Relations of Homo sapiens ACAA1 in HumanCyc, through Pathway Commons
The pairs below are inferred automatically from reactions and complexes. Any citations are for those, not for the pair itself.

ACAA1 catalyses a step that follows the step catalysed by AANAT [PMID 6766863, 10722724, 11330072, 13084583]; ABHD14B [PMID 31478652]; ABHD5 [PMID 6766863, 11330072]; ACAT1 [PMID 676035, 3597357, 4062874, 5725512, 6766863, 10502673 and 2 more]; ACAT2 [PMID 1679347, 3821403, 6766863, 7487879, 7649996, 7775433 and 29 more]; ACLY [PMID 22718913]; ACOT1 [PMID 6766863, 11330072, 16940157]; ACOT12 [PMID 6766863, 11330072]; ACOT2 [PMID 1679347, 3597357, 3821403, 4062874, 6766863, 7487879 and 34 more]; ACOT4 [PMID 1679347, 3821403, 6766863, 7487879, 7649996, 7775433 and 41 more]; ACOT7 [PMID 3597357, 4062874, 6766863, 10502673, 11013297, 11330072]; ACOT8 [PMID 1121274, 1679347, 3746130, 3821403, 6378901, 6766863 and 48 more]; ACOT9 [PMID 6766863, 11330072]; ACSS1 [PMID 3597357, 4062874, 10502673, 11150295]; ACSS2 [PMID 10843999]; ACSS3; AGPAT1 [PMID 838734, 6766863, 11330072]; AGPAT2 [PMID 6766863, 11330072]; AGPAT3 [PMID 6766863, 11330072]; AGPAT4 [PMID 6766863, 11330072]; AGPAT5 [PMID 6766863, 11330072]; ALAS1 [PMID 2095458, 6766863, 11330072]; ALAS2 [PMID 2095458, 6766863, 11330072]; ALDH1B1 [PMID 3597357, 4062874, 10453733, 10502673, 11047755]; ALDH3A1.
ACAA1 catalyses a step that follows the step catalysed by ALDH3B1; ALDH3B2; ALDH6A1 [PMID 1527093, 3597357, 4062874, 10502673, 10947204]; AWAT1 [PMID 6766863, 11330072]; AWAT2 [PMID 6766863, 11330072]; BAAT [PMID 1679347, 3821403, 6766863, 7487879, 7649996, 7775433 and 43 more]; CERS1 [PMID 6766863, 9872981, 11330072]; CERS2 [PMID 6766863, 11330072, 18165233, 20110363]; CERS3 [PMID 6766863, 11330072, 22038835]; CERS4 [PMID 6766863, 11330072, 12912983]; CERS5 [PMID 6766863, 11330072, 16100120]; CERS6 [PMID 6766863, 11330072, 15823095, 25295788]; CHAT [PMID 6766863, 11330072]; CLYBL [PMID 6766863, 11330072, 24334609]; COASY [PMID 6766863, 11330072, 11923312]; CPT1A [PMID 6766863, 11330072, 29425493]; CPT1B [PMID 6766863, 9344464, 11330072]; CPT1C [PMID 6766863, 11330072]; CPT2 [PMID 1528846, 6766863, 11330072]; CRAT [PMID 1679347, 2351134, 3597357, 3759988, 3821403, 4062874 and 41 more]; CROT [PMID 2005, 1679347, 3821403, 6766863, 7487879, 7649996 and 34 more]; DGAT1 [PMID 6766863, 11330072]; DGAT2 [PMID 6766863, 11330072]; DLAT [PMID 2198287, 6766863, 11330072]; ELOVL1 [PMID 6766863, 8584017, 10970790, 11330072, 23689133].
ACAA1 catalyses a step that follows the step catalysed by ELOVL2 [PMID 6766863, 11330072, 12371743]; ELOVL4 [PMID 6766863, 11330072, 18329855]; ELOVL5 [PMID 6766863, 10970790, 11330072]; ELOVL6 [PMID 6766863, 11330072, 11567032]; ELOVL7 [PMID 6766863, 11330072, 21959040]; FAR1 [PMID 6766863, 11330072, 15220348]; FAR2 [PMID 6766863, 11330072]; FASN [PMID 1550553, 1651711, 1679347, 6766863, 7150615, 7567999 and 6 more]; GCAT [PMID 6766863, 11330072]; GLYAT [PMID 6766863, 11330072]; GLYATL1 [PMID 6766863, 11330072]; GLYATL2 [PMID 6766863, 11330072]; GNPAT [PMID 1679347, 3821403, 6766863, 7487879, 7649996, 7775433 and 34 more]; GNPNAT1 [PMID 6766863, 11330072]; GPAM [PMID 6766863, 11330072]; GPAT2 [PMID 6766863, 11330072]; GPAT3 [PMID 6766863, 11330072]; GPAT4 [PMID 6766863, 11330072]; HGSNAT [PMID 6766863, 11330072]; HIBCH [PMID 6766863, 11330072, 13457352]; HMGCL [PMID 7649996, 7775433, 7923814, 8027038, 9568246, 9862787 and 7 more]; HMGCLL1 [PMID 22865860]; HMGCR [PMID 2991281, 6766863, 8584017, 10698924, 11330072]; HMGCS1 [PMID 6766863, 7913309, 11330072]; HMGCS2 [PMID 6766863, 7893153, 11330072].
ACAA1 catalyses a step that follows the step catalysed by KAT2A [PMID 6766863, 11330072, 29211711]; LCLAT1 [PMID 6766863, 11330072]; LPCAT1 [PMID 6766863, 11330072]; LPCAT2 [PMID 6766863, 11330072]; LPCAT3 [PMID 6766863, 11330072]; LPCAT4 [PMID 6766863, 11330072]; LRAT [PMID 6766863, 11330072]; MBOAT1 [PMID 6766863, 11330072]; MBOAT2 [PMID 6766863, 11330072]; MBOAT7 [PMID 6766863, 11330072]; MLYCD [PMID 3597357, 4062874, 7649996, 7775433, 7923814, 9568246 and 11 more]; MOGAT1 [PMID 6766863, 11330072]; MOGAT2 [PMID 6766863, 11330072]; MOGAT3 [PMID 6766863, 11330072]; NAA20 [PMID 6766863, 11330072, 18570629]; NAA25 [PMID 6766863, 11330072, 18570629]; NAGS [PMID 6766863, 7126172, 11330072]; NAT1 [PMID 6766863, 11330072]; NAT2 [PMID 6766863, 11330072]; NAT8 [PMID 6766863, 11330072]; NMT1 [PMID 6766863, 11330072]; NMT2 [PMID 6766863, 11330072]; OXCT1 [PMID 6766863, 11330072]; OXCT2 [PMID 6766863, 11330072]; SAT1 [PMID 6766863, 7873553, 11330072].
ACAA1 catalyses a step that follows the step catalysed by SAT2 [PMID 6766863, 11330072]; SOAT1 [PMID 6766863, 8407899, 8584017, 9020103, 9857049, 11330072 and 1 more]; SOAT2 [PMID 6766863, 9756920, 11330072]; SPTLC1 [PMID 6766863, 9363775, 11330072]; SPTLC2 [PMID 6766863, 9363775, 11330072]; SPTLC3 [PMID 6766863, 9363775, 11330072]; SPTSSA [PMID 6766863, 9363775, 11330072].
ACAA1 catalyses a step that precedes the step catalysed by AACS; AANAT [PMID 6766863, 10722724, 11330072, 13084583]; ABHD14B [PMID 31478652]; ACACA [PMID 6766863, 11330072, 20952656]; ACACB [PMID 6766863, 11330072, 20952656]; ACAT1 [PMID 5725512, 6766863, 11330072, 17371050]; ACAT2 [PMID 1679347, 3821403, 6766863, 7487879, 7649996, 7775433 and 29 more]; ACLY [PMID 22718913]; ACOT12 [PMID 6766863, 11330072]; ACOT7 [PMID 6766863, 11330072]; ACOT8 [PMID 1121274, 1679347, 3746130, 6378901, 6766863, 7487879 and 38 more]; ACOT9 [PMID 6766863, 11330072]; ACSF3 [PMID 21846720]; ACSL1 [PMID 7649996, 7775433, 7923814, 8584017, 9568246, 9784915 and 12 more]; ACSL3 [PMID 7649996, 7775433, 7923814, 8584017, 9568246, 9784915 and 11 more]; ACSM1 [PMID 10434065, 11470804]; ACSM3; ACSM4; ACSM5; ACSM6; ACSS1; ACSS2 [PMID 10843999]; ACSS3; ALDH1B1 [PMID 3597357, 4062874, 10453733, 10502673, 11047755]; ALDH3A1.
ACAA1 catalyses a step that precedes the step catalysed by ALDH3B1; ALDH3B2; ALDH6A1 [PMID 1527093, 10947204]; BCKDHA [PMID 2365818, 3718468, 9621512]; BCKDHB [PMID 2365818, 3718468, 9621512]; CHAT [PMID 6766863, 11330072]; CLYBL [PMID 6766863, 11330072, 24334609]; CPT1A [PMID 9691089]; CPT1B [PMID 9344464]; CPT1C; CPT2 [PMID 1528846]; CRAT [PMID 1679347, 2351134, 3821403, 6766863, 7487879, 7649996 and 35 more]; DBT [PMID 2365818, 3718468, 9621512]; DHTKD1 [PMID 23141293]; DLAT [PMID 2198287, 6766863, 11330072]; DLD [PMID 2365818, 3718468, 9621512]; GCAT [PMID 6766863, 11330072]; GNPNAT1 [PMID 6766863, 11330072]; HGSNAT [PMID 6766863, 11330072]; HMGCS1 [PMID 6766863, 7913309, 11330072]; HMGCS2 [PMID 6766863, 7893153, 11330072]; LPCAT1 [PMID 6766863, 11330072]; LPCAT2 [PMID 6766863, 11330072]; LRAT [PMID 6766863, 11330072]; NAA20 [PMID 6766863, 11330072, 18570629].
ACAA1 catalyses a step that precedes the step catalysed by NAA25 [PMID 6766863, 11330072, 18570629]; NAGS [PMID 6766863, 7126172, 11330072]; NAT1 [PMID 6766863, 11330072]; NAT2 [PMID 6766863, 11330072]; NAT8 [PMID 6766863, 11330072]; SAT1 [PMID 6766863, 7873553, 11330072]; SAT2 [PMID 6766863, 11330072]; SLC27A4 [PMID 15653672]; SLC27A5 [PMID 6639941, 8584017]; SLC33A1 [PMID 6766863, 11330072].
ACAA1 controls consumption of (9S,13S)-1a,1b-dinor-10,11-dihydro-12-oxo-15-phytoenoyl-CoA(4-); 2,3-didehydroadipoyl-CoA(5-); 3-oxo-23,24-bisnorchol-4-en-22-oyl-CoA(4-); 4-hydroxybenzoyl-CoA(4-); OPC4-CoA; acetyl-CoA(4-) [PMID 7649996, 7775433, 7923814, 9568246, 9862787, 9920399 and 5 more].
ACAA1 controls production of 3,22-dioxochol-4-en-24-oyl-CoA(4-); 3-oxo-5,6-dehydrosuberyl-CoA; coenzyme A(4-) [PMID 7649996, 7775433, 7923814, 9568246, 9862787, 9920399 and 5 more].